Regulation and Cell signaling

ModelSEED model template for Gram-positive bacteria, version 7. Each reaction is followed by the functional roles that bring it into a model.

H2O + Pyruvate + Ubiquinone-8 => CO2 + Acetate + Ubiquinol-8 (rxn09167; conditional)
  requires: Pyruvate oxidase [ubiquinone, cytochrome] (EC 1.2.2.2) OR pyruvate dehydrogenase (quinone) (EC 1.2.5.1)